Transcriptional changes after herpes simplex virus type 1 infection in human trabecular meshwork cells
Transcriptional changes after herpes simplex virus type 1 infection in human trabecular meshwork cells. Jin A. Choi, et al. PLoS One. 2019;14(5):e0217567. PMC6538180, F3

Predicted involvement of TGF-β1 signaling pathway (A) and predicted activation of PDGF-BB signaling pathway (B) by molecule activity predictor analysis of IPA in HSV- infected versus mock infected TM cells. Gene networks enriched with genes associated with HSV-1 infection in human TM cells. Red and green color represents the up- and down-regulated genes in the HSV-1 infected TM cells, respectively. The intensity of color indicates the degree of over- or under-expression. Functional and physical interactions between the genes and the direction of regulation reported in the published literature are represented by each line and arrow.

Automatic matches of the figure's words to Homo sapiens gene names (unchecked): TGFB1, CCNL1, ATF3, DUSP5, GADD45A, RHOB
